# LATS1-HTRA2-BIRC4 complex

Organism: Homo sapiens
Source: CORUM
Purification: coimmunoprecipitation
Reference: PMID 16007220

WARTS forms a complex with XIAP while interacting with Omi and is potentially involved in the cell death through the inhibition of XIAP.

Subunits (3):
- HTRA2 (HtrA serine peptidase 2): Serine protease HTRA2, mitochondrial
- XIAP (X-linked inhibitor of apoptosis): E3 ubiquitin-protein ligase XIAP
- LATS1 (large tumor suppressor kinase 1): Serine/threonine-protein kinase LATS1

Functions: cell death
